# Rap guanine nucleotide exchange factor 2 with cAMP (Rap guanine nucleotide exchange factor 2, RAPGEF2, UniProt Q9Y4G8)

Organism: Homo sapiens
Cofactors: cAMP

## Function
Guanine nucleotide exchange factor (GEF) for Rap1A, Rap1B and Rap2B GTPases. Does not interact with cAMP or cGMP

## Reactions catalysed
GTPase HRas with GDP + Guanosine triphosphate => GTPase HRas with GTP + Guanosine diphosphate

## Reactions it takes part in
cAMP + Rap guanine nucleotide exchange factor 2 => Rap guanine nucleotide exchange factor 2 with cAMP